Ortholog: protein brassinosteroid insensitive 1
KEGG ortholog K13415
Symbol: BRI1
EC: 2.7.10.1, 2.7.11.1

Pathways:
Plant hormone signal transduction (map04075)

Functional classification:
KEGG Orthology (KO) > Brite Hierarchies > Protein families: metabolism > Protein kinases
Enzymes > 2. Transferases > 2.7  Transferring phosphorus-containing groups > 2.7.10  Protein-tyrosine kinases > 2.7.10.1  receptor protein-tyrosine kinase
Enzymes > 2. Transferases > 2.7  Transferring phosphorus-containing groups > 2.7.11  Protein-serine/threonine kinases > 2.7.11.1  non-specific serine/threonine protein kinase
Protein kinases > Serine/threonine kinases: TKL group > IRAK family

Genes in model organisms:
Arabidopsis thaliana (thale cress): BRI1
Oryza sativa japonica (Japanese rice): BRI1

Cross-references:
TC: 1.A.87.2.6

References:
Zipfel C. Pattern-recognition receptors in plant innate immunity. Curr Opin Immunol 20:10-6 (2008) doi:10.1016/j.coi.2007.11.003
Noguchi T et al. Brassinosteroid-insensitive dwarf mutants of Arabidopsis accumulate brassinosteroids. Plant Physiol 121:743-52 (1999) doi:10.1104/pp.121.3.743
